D;F;Mis;N;S;T
Organism: Homo sapiens
Source: CancerGeneCensus, mutation type

Members (2):
1. ARID1A, WT1